Curated chemical-gene interactions, Comparative Toxicogenomics Database
Organism: Homo sapiens

The compound results in increased expression of mRNA:
- ID1, IGFBP6, SCD (PMID 17178900)
- CGB3, CYP19A1 (PMID 15941851)
- APOA2 (PMID 8668150)
- HSD17B1 (PMID 16513093)

The compound results in decreased expression of protein:
- CCNA2, CCNB1, CCND3, CCNE1, CDK2 (PMID 15729575)
- CCND1 (PMID 16273314)

The compound results in decreased activity of protein:
- CYP19A1 (PMID 10814527)
- NR1H4 (PMID 12519787)

The compound results in decreased expression of mRNA:
- CYP19A1 (PMID 10814527)
- NR5A2 (PMID 16357189)

The compound results in increased activity of protein:
- HSD17B1 (PMID 16513093)
- RXRA (PMID 15544927)

The compound results in decreased phosphorylation of protein:
- RB1 (PMID 16273314)

The compound results in increased activity of protein alternative form:
- RXRA (PMID 15544927)

Interactions in context:
- diazepinylbenzoic acid inhibits the reaction [[the compound co-treated with [Ascorbic Acid co-treated with beta-glycerophosphoric acid co-treated with Dexamethasone co-treated with INS protein]] results in increased expression of ABCA1 mRNA] (PMID 25932594)
- [the compound co-treated with [Ascorbic Acid co-treated with beta-glycerophosphoric acid co-treated with Dexamethasone co-treated with INS protein]] results in increased expression of ABCA1 mRNA (PMID 25932594)
- the compound inhibits the reaction [Chenodeoxycholic Acid results in increased expression of ABCB11 mRNA] (PMID 12519787)
- the compound inhibits the reaction [GW 4064 results in increased expression of ABCB11 mRNA] (PMID 12519787)
- the compound inhibits the reaction [[NR1H4 protein binds to RXRA protein] which binds to ABCB11 promoter] (PMID 12519787)
- RXRA promotes the reaction [the compound results in increased expression of APOA2 mRNA] (PMID 8668150)
- [the compound binds to and results in increased activity of RXRA protein] which results in increased expression of CYP19A1 protein (PMID 15941851)
- the compound promotes the reaction [Troglitazone results in decreased activity of CYP19A1 mRNA] (PMID 10814527)
- the compound promotes the reaction [Troglitazone results in decreased activity of CYP19A1 protein] (PMID 10814527)
- Troglitazone promotes the reaction [the compound results in decreased activity of CYP19A1 mRNA] (PMID 10814527)
- Troglitazone promotes the reaction [the compound results in decreased activity of CYP19A1 protein] (PMID 10814527)
- the compound binds to and results in increased activity of PPARG protein (PMID 15729575)
- the compound results in decreased phosphorylation of and results in decreased expression of RB1 protein (PMID 15729575)
- the compound binds to and results in increased activity of RXRA protein (PMID 12519787)

Effects on cell and tissue processes:
- diazepinylbenzoic acid inhibits the reaction [the compound inhibits the reaction [[Ascorbic Acid co-treated with beta-glycerophosphoric acid co-treated with Dexamethasone co-treated with INS protein] results in increased positive regulation of bone development]], in Mesenchymal Stem Cells, Cells, Cultured (PMID 25932594)
- the compound inhibits the reaction [[Ascorbic Acid co-treated with beta-glycerophosphoric acid co-treated with Dexamethasone co-treated with INS protein] results in increased positive regulation of bone development], in Mesenchymal Stem Cells, Cells, Cultured (PMID 25932594)
- tributyltin promotes the reaction [the compound inhibits the reaction [[Ascorbic Acid co-treated with beta-glycerophosphoric acid co-treated with Dexamethasone co-treated with INS protein] results in increased positive regulation of bone development]], in Mesenchymal Stem Cells, Cells, Cultured (PMID 25932594)

Compound: LG 100268 (MeSH C095104)
